LAIR1 signalling
Organism: Mus musculus
Source: CellChatDB v2

Ligand -> receptor pairs (+ joins subunits):
- Lair1 -> Pira2 (cell-cell contact; PMID 19283782)
- Lair1 -> Lilrb4a (cell-cell contact; PMID 19283782)

Ligand-side genes: Lair1 (Leukocyte-associated immunoglobulin-like receptor 1)
Receptor genes: Lilrb4a (Leukocyte immunoglobulin-like receptor subfamily B member 4A); Pira2